# Crp - Shewanellaceae (part 3 of 3)

Organism: Shewanellaceae
Source: RegPrecise 3
Regulator type: Transcription factor
Regulation mode: repressor (activator)
Genomes: Shewanella sp MR-4 (346 genes); Shewanella sp MR-7 (345 genes); Shewanella sp ANA-3 (335 genes); Shewanella oneidensis MR-1 (286 genes); Shewanella piezotolerans WP3 (262 genes); Shewanella denitrificans OS217 (111 genes); Shewanella frigidimarina NCIMB 400 (233 genes); Shewanella putrefaciens CN-32 (317 genes); Shewanella loihica PV-4 (235 genes); Shewanella baltica OS155 (291 genes); Shewanella amazonensis SB2B (234 genes); Shewanella sp W3-18-1 (316 genes); Shewanella woodyi ATCC 51908 (241 genes); Shewanella pealeana ATCC 700345 (294 genes); Shewanella sediminis HAW-EB3 (281 genes); Shewanella halifaxensis HAW-EB4 (310 genes)
Most common sites: AAGTTAGAATCAGATCACACTT, AAGTGTGATCTGATTCTAACTT, TTACATGATACGCTTCACAATG, CAGCGTGATTGCGATCGCATTT, AAATATTACCCCGATCACATTA, AAATGTGATGTAGCCCAAAAAG

Regulated gene orthologs, most conserved first:
- serA (D-3-phosphoglycerate dehydrogenase (EC 1.1.1.95)): 8 of 16 genomes (Shewmr4_0718, Shewmr7_3304, Shewana3_3416, SO0862, Sputcn32_3139, Sbal_3502, Sama_2949, Sputw3181_0804)
- SO0861 (folate-dependent protein for Fe/S cluster synthesis/repair in oxidative stress): 8 of 16 genomes (Shewmr4_0717, Shewmr7_3305, Shewana3_3417, SO0861, Sputcn32_3140, Sbal_3503, Sama_2950, Sputw3181_0803)
- Shewana3_3248 (UspA domain-containing protein): 8 of 16 genomes (Shewmr4_0875, Shewmr7_3147, SO3680, Sbal_3329, Swoo_4059, Spea_3354, Ssed_3713, Shal_3426)
- SO1059 (membrane alanine aminopeptidase N (EC 3.4.11.2)): 8 of 16 genomes (Shewmr4_3040, Shewmr7_0932, Shewana3_0897, SO1059, Sden_2915, Sputcn32_3016, Sputw3181_0933, Ssed_0913)
- SO2858 (hypothetical protein): 8 of 16 genomes (Shewmr4_1513, Shewmr7_1580, Shewana3_1574, SO2858, Sfri_1546, Sputcn32_2359, Sbal_2639, Sputw3181_1650)
- SO2857 (sodium solute symporter family protein): 8 of 16 genomes (Shewmr4_1514, Shewmr7_1581, Shewana3_1575, SO2857, Sfri_1547, Sputcn32_2358, Sbal_2638, Sputw3181_1651)
- SO2856 (predicted signal-transduction protein containing cAMP-binding and CBS domains): 8 of 16 genomes (Shewmr4_1515, Shewmr7_1582, Shewana3_1576, SO2856, Sfri_1548, Sputcn32_2357, Sbal_2637, Sputw3181_1652)
- SO2855 (DNA polymerase III epsilon subunit (EC 2.7.7.7)): 8 of 16 genomes (Shewmr4_1516, Shewmr7_1583, Shewana3_1577, SO2855, Sfri_1549, Sputcn32_2356, Sbal_2636, Sputw3181_1653)
- SO1821 (outer membrane porin, putative): 8 of 16 genomes (Shewmr4_2468, Shewmr7_2536, Shewana3_2628, Sfri_3603, Sputcn32_1515, Sbal_1631, Sama_1251, Sputw3181_2585)
- cctA (cytochrome c3): 8 of 16 genomes (Shewmr4_2318, Shewmr7_2388, Shewana3_2511, SO2727, Sputcn32_2333, Shew_1724, Sbal_1793, Sputw3181_1675)
- mviN (proposed peptidoglycan lipid II flippase MurJ): 8 of 16 genomes (Shewmr4_2959, Shewmr7_3041, Shewana3_3138, SO3534, Sputcn32_1057, Sbal_1052, Sama_0922, Sputw3181_3108)
- ribF (riboflavin kinase (EC 2.7.1.26) / FMN adenylyltransferase (EC 2.7.7.2)): 8 of 16 genomes (Shewmr4_2958, Shewmr7_3040, Shewana3_3137, SO3533, Sputcn32_1058, Sbal_1053, Sama_0923, Sputw3181_3107)
- ileS (isoleucyl-tRNA synthetase (EC 6.1.1.5)): 8 of 16 genomes (Shewmr4_2957, Shewmr7_3039, Shewana3_3136, SO3532, Sputcn32_1059, Sbal_1054, Sama_0924, Sputw3181_3106)
- lspA (lipoprotein signal peptidase (EC 3.4.23.36)): 8 of 16 genomes (Shewmr4_2956, Shewmr7_3038, Shewana3_3135, SO3531, Sputcn32_1060, Sbal_1055, Sama_0925, Sputw3181_3105)
- fkbP-2 (FKBP-type peptidyl-prolyl cis-trans isomerase slpA (EC 5.2.1.8)): 8 of 16 genomes (Shewmr4_2955, Shewmr7_3037, Shewana3_3134, SO3530, Sputcn32_1061, Sbal_1056, Sama_0926, Sputw3181_3104)
- lytB (4-hydroxy-3-methylbut-2-enyl diphosphate reductase (EC 1.17.1.2)): 8 of 16 genomes (Shewmr4_2954, Shewmr7_3036, Shewana3_3133, SO3529, Sputcn32_1062, Sbal_1057, Sama_0927, Sputw3181_3103)
- pilV (type IV fimbrial biogenesis protein PilV): 8 of 16 genomes (Shewmr4_2953, Shewmr7_3035, Shewana3_3132, SO3528, Sputcn32_1063, Sbal_1058, Sama_0928, Sputw3181_3102)
- pilW (type IV fimbrial biogenesis protein PilW): 8 of 16 genomes (Shewmr4_2952, Shewmr7_3034, Shewana3_3131, SO3527, Sputcn32_1064, Sbal_1059, Sama_0929, Sputw3181_3101)
- pilX (type IV fimbrial biogenesis protein PilX): 8 of 16 genomes (Shewmr4_2951, Shewmr7_3033, Shewana3_3130, SO3526, Sputcn32_1065, Sbal_1060, Sama_0930, Sputw3181_3100)
- pilY1 (type IV fimbrial biogenesis protein PilY1): 8 of 16 genomes (Shewmr4_2950, Shewmr7_3032, Shewana3_3129, SO3525, Sputcn32_1066, Sbal_1061, Sama_0931, Sputw3181_3099)
- pilE (type IV pilus biogenesis protein PilE): 8 of 16 genomes (Shewmr4_2949, Shewmr7_3031, Shewana3_3128, SO3524, Sputcn32_1067, Sbal_1062, Sama_0932, Sputw3181_3098)
- ppc (phosphoenolpyruvate carboxylase (EC 4.1.1.31)): 8 of 16 genomes (Shewmr4_3710, Shewmr7_0235, Shewana3_3906, swp_2053, Shew_0200, Swoo_0327, Ssed_4278, Shal_4095)
- yceB (uncharacterized lipoprotein YceB precursor): 8 of 16 genomes (Shewmr4_3711, Shewmr7_0234, Shewana3_3907, swp_2052, Shew_0199, Swoo_0326, Ssed_4279, Shal_4096)
- resA (C-type cytochrome biogenesis protein ResA (thioredoxin)): 8 of 16 genomes (Shewmr4_1823, Shewmr7_2154, Shewana3_1881, SO2100, Sputcn32_2087, Sbal_1890, Sputw3181_1925, Swoo_2219)
- SO2101 (lipoprotein, putative): 8 of 16 genomes (Shewmr4_1824, Shewmr7_2153, Shewana3_1882, SO2101, Sputcn32_2086, Sbal_1891, Sputw3181_1926, Swoo_2220)
- glpK (glycerol kinase (EC 2.7.1.30)): 8 of 16 genomes (Shewmr4_3583, Shewmr7_0373, Shewana3_3756, Sfri_3815, Sputcn32_0476, Sbal_0391, Sputw3181_0379, Shal_0444)
- asnC (regulatory protein AsnC): 8 of 16 genomes (Shewmr4_3140, Shewmr7_0826, Shewana3_0798, swp_4340, Sden_3049, Swoo_0916, Spea_0737, Shal_0790)
- swp_4060 (phospholipase A1 precursor (EC 3.1.1.32, EC 3.1.1.4); outer membrane phospholipase A): 8 of 16 genomes (Shewmr4_3074, Shewmr7_0898, Shewana3_0861, swp_4060, Sfri_3189, Shew_0671, Spea_0661, Shal_3535)
- psrA (polysulfide reductase, subunit A): 8 of 16 genomes (Shewmr4_3444, Shewmr7_0507, Shewana3_3619, swp_1238, Sfri_1999, Spea_3039, Ssed_4047, Shal_3127)
- psrB (polysulfide reductase, subunit B): 8 of 16 genomes (Shewmr4_3443, Shewmr7_0508, Shewana3_3618, swp_1239, Sfri_2000, Spea_3038, Ssed_4046, Shal_3126)
- psrC (polysulfide reductase, subunit C): 8 of 16 genomes (Shewmr4_3442, Shewmr7_0509, Shewana3_3617, swp_1240, Sfri_2001, Spea_3037, Ssed_4045, Shal_3125)
- SO3890 (methyl-accepting chemotaxis protein): 8 of 16 genomes (Shewmr4_3223, Shewmr7_0766, Shewana3_0739, SO3890, Sputcn32_0776, Sbal_3564, Sama_0550, Sputw3181_3399)
- Shewana3_0734 (outer membrane porin, putative): 8 of 16 genomes (Shewmr4_3227, Shewmr7_0762, Shewana3_0734, swp_4513, Shew_3252, Sbal_3569, Sama_0545, Ssed_4008)
- Sputcn32_0777 (hypothetical protein): 8 of 16 genomes (Shewana3_0738, swp_4510, Sfri_0507, Sputcn32_0777, Sama_0549, Sputw3181_3398, Swoo_4146, Shal_0680)
- nadC (di-and tricarboxylate transporter): 8 of 16 genomes (Shewana3_0451, swp_3241, Sputcn32_3393, Sbal_0427, Sputw3181_0550, Spea_2663, Ssed_1560, Shal_2750)
- SO0919 (Serine transporter, putative): 8 of 16 genomes (Shewana3_3365, swp_4263, Sfri_0688, Shew_0739, Sbal_0765, Swoo_0863, Spea_0771, Shal_0823)
- Sfri_4035 (Conserved hypothetical signal peptide protein): 8 of 16 genomes (swp_4367, Sden_0638, Sfri_4035, Shew_3120, Sama_0589, Swoo_3788, Spea_0712, Ssed_3889)
- Sfri_4034 (FMN-binding domain-containing protein): 8 of 16 genomes (swp_4368, Sden_0639, Sfri_4034, Shew_3121, Sama_0588, Swoo_3789, Spea_0711, Ssed_3890)
- Sfri_4033 (PepSY-associated TM helix domain-containing protein): 8 of 16 genomes (swp_4369, Sden_0640, Sfri_4033, Shew_3122, Sama_0587, Swoo_3790, Spea_0710, Ssed_3891)
- SO3541 (sodium:alanine symporter family protein): 8 of 16 genomes (swp_3737, Sden_2730, Sfri_2897, Shew_1092, Sbal_1047, Swoo_1283, Spea_1077, Ssed_1187)
- SO2586 (inactive homolog of metal-dependent proteases, putative molecular chaperone): 7 of 16 genomes (Shewmr4_2182, Shewmr7_2259, Shewana3_2391, SO2586, Sputcn32_1756, Sbal_1859, Sputw3181_2269)
- SO2585 (hypothetical protein): 7 of 16 genomes (Shewmr4_2181, Shewmr7_2258, Shewana3_2390, SO2585, Sputcn32_1757, Sbal_1860, Sputw3181_2268)
- SO2584 (Tlr1621 protein): 7 of 16 genomes (Shewmr4_2180, Shewmr7_2257, Shewana3_2389, SO2584, Sputcn32_1758, Sbal_1861, Sputw3181_2267)
- SO3776 (hypothetical protein): 7 of 16 genomes (Shewmr4_3123, Shewmr7_0844, Shewana3_0817, SO3776, Sputcn32_3102, Sbal_3459, Sputw3181_0842)
- fkpA (FKBP-type peptidyl-prolyl cis-trans isomerase FkpA precursor (EC 5.2.1.8)): 7 of 16 genomes (Shewmr4_3034, Shewmr7_0940, Shewana3_0903, SO1065, Swoo_0968, Ssed_0918, Shal_0881)
- miaE (tRNA-(ms[2]io[6]A)-hydroxylase (EC 1.-.-.-)): 7 of 16 genomes (Shewmr4_2501, Shewmr7_2569, Shewana3_2667, SO1788, Sputcn32_1484, Sbal_1598, Sputw3181_2617)
- SO0321 (hypothetical protein): 7 of 16 genomes (Shewmr4_3652, Shewmr7_0292, Shewana3_3864, Sputcn32_3674, Sama_3330, Sputw3181_3815, Spea_0282)
- SO2111 (hypothetical protein): 7 of 16 genomes (Shewmr4_1833, Shewmr7_2144, Shewana3_1891, SO2111, Sputcn32_1894, Sbal_1900, Sputw3181_2114)
- def-2 (peptide deformylase (EC 3.5.1.88)): 7 of 16 genomes (Shewmr4_3037, Shewmr7_0937, Shewana3_0900, SO1062, Sden_2912, Sputcn32_3013, Sputw3181_0936)
- SO4139 (tetratricopeptide repeat family protein): 7 of 16 genomes (Shewmr4_3510, Shewmr7_0442, Shewana3_3685, SO4139, Sputcn32_0538, Sbal_3857, Sputw3181_3634)
- SO0544 (sensory box histidine kinase): 7 of 16 genomes (Shewmr4_0543, Shewmr7_3487, Shewana3_0542, SO0544, Sputcn32_3330, Sbal_0502, Sputw3181_0611)
- SO0544.1 (response regulator receiver protein): 7 of 16 genomes (Shewmr4_0544, Shewmr7_3486, Shewana3_0543, SO0544.1, Sputcn32_3329, Sbal_0503, Sputw3181_0612)
- cysD (sulfate adenylyltransferase subunit 2 (EC 2.7.7.4)): 7 of 16 genomes (Shewmr4_3072, Shewmr7_0900, Shewana3_0863, swp_4058, Sfri_3187, Swoo_1686, Spea_0663)
- cysN (sulfate adenylyltransferase subunit 1 (EC 2.7.7.4)): 7 of 16 genomes (Shewmr4_3071, Shewmr7_0901, Shewana3_0864, swp_4057, Sfri_3186, Swoo_1687, Spea_0664)
- Shew_1424 (sulfate permease, Trk-type): 7 of 16 genomes (Shewmr4_3070, Shewmr7_0902, Shewana3_0865, swp_4056, Sfri_3185, Swoo_1688, Spea_0665)
- cysC (adenylylsulfate kinase (EC 2.7.1.25)): 7 of 16 genomes (Shewmr4_3069, Shewmr7_0903, Shewana3_0866, swp_4055, Sfri_3184, Swoo_1689, Spea_0666)
- SO2104 (DNA-binding response regulator for Quinone-reactive Ni/Fe-hydrogenase): 7 of 16 genomes (Shewmr4_1827, Shewmr7_2150, Shewana3_1885, SO2104, Sputcn32_2083, Sbal_1894, Sputw3181_1929)
- SO2105 (Signal transduction histidine kinase for Quinone-reactive Ni/Fe-hydrogenase ## FIG-predicted): 7 of 16 genomes (Shewmr4_1828, Shewmr7_2149, Shewana3_1886, SO2105, Sputcn32_2082, Sbal_1895, Sputw3181_1930)
- SO4519 (sodium-dependent transporter): 7 of 16 genomes (Shewmr4_3729, Shewmr7_3800, Shewana3_3925, SO4519, Sputcn32_3507, Sbal_0220, Sputw3181_0399)
- cyaB (adenylate cyclase CyaB, putative): 7 of 16 genomes (Shewmr4_3125, Shewmr7_0842, Shewana3_0814, SO3778, Sputcn32_3104, Sbal_3461, Sputw3181_0840)
- SO1787 (probable membrane protein YPO2362): 7 of 16 genomes (Shewmr4_2502, Shewmr7_2570, Shewana3_2668, SO1787, Sputcn32_1483, Sbal_1597, Sputw3181_2618)
- Sputcn32_0834 (ribosomal large subunit pseudouridine synthase A (EC 4.2.1.70)): 7 of 16 genomes (Shewmr4_3139, Shewmr7_0827, Shewana3_0799, swp_4339, Sden_3048, Swoo_0917, Spea_0738)
- hemB-1 (porphobilinogen synthase (EC 4.2.1.24)): 7 of 16 genomes (Shewmr4_2183, Shewmr7_2260, Shewana3_2392, SO2587, Sputcn32_1755, Sbal_1858, Sputw3181_2270)
- SO3552 (Von Willebrand factor type A domain protein): 7 of 16 genomes (Shewmr4_2973, Shewmr7_3055, Shewana3_3153, SO3552, Sputcn32_1043, Sbal_1038, Sputw3181_3122)
- ampG (AmpG permease): 7 of 16 genomes (Shewmr4_3155, Shewmr7_0812, Shewana3_0783, Sputcn32_0819, Sbal_0711, Sputw3181_3354, Ssed_3442)
- SO2637 (hypothetical protein): 7 of 16 genomes (swp_1858, Shew_1556, Sama_2066, Swoo_2709, Spea_2542, Ssed_1878, Shal_1712)
- Sfri_2271 (permease of the major facilitator superfamily): 7 of 16 genomes (swp_1789, Sfri_2271, Shew_1497, Swoo_2762, Spea_1591, Ssed_1826, Shal_1659)
- Sfri_2272 (hypothetical protein): 7 of 16 genomes (swp_1790, Sfri_2272, Shew_1498, Swoo_2761, Spea_1592, Ssed_1827, Shal_1660)
- Sfri_2273 (nitrogen regulatory protein P-II): 7 of 16 genomes (swp_1791, Sfri_2273, Shew_1499, Swoo_2760, Spea_1593, Ssed_1828, Shal_1661)
- Sfri_2274 (hypothetical protein): 7 of 16 genomes (swp_1792, Sfri_2274, Shew_1500, Swoo_2759, Spea_1594, Ssed_1829, Shal_1662)
- SO2589 (isopenicillin N synthase): 7 of 16 genomes (swp_3059, Sfri_1487, Shew_1590, Swoo_2030, Spea_2507, Ssed_2637, Shal_1764)
- moaB (molybdenum cofactor biosynthesis protein MoaB): 7 of 16 genomes (swp_5008, Shew_0088, Sama_3525, Swoo_4792, Spea_4119, Ssed_4401, Shal_0123)
- Spea_3089 (hypothetical protein): 7 of 16 genomes (Sfri_0964, Sputcn32_0956, Sbal_0942, Sputw3181_3220, Spea_3089, Ssed_3418, Shal_3174)
- SO1247 (hypothetical protein): 6 of 16 genomes (Shewmr4_1059, Shewmr7_1131, Sbal_3204, Sama_0996, Swoo_3518, Spea_3022)
- SO3395 (hypothetical protein): 6 of 16 genomes (Shewmr4_1156, Shewmr7_1227, Shewana3_1157, SO3395, Sputcn32_2722, Sputw3181_1290)
- SO1415 (transcriptional regulator, TetR family): 6 of 16 genomes (Shewmr4_0298, SO1415, Shew_0277, Spea_0326, Ssed_4177, Shal_3965)
- SO1388 (Xaa-Pro aminopeptidase (EC 3.4.11.9)): 6 of 16 genomes (Shewmr4_2807, Shewmr7_2890, Shewana3_2986, SO1388, Sden_0887, Sbal_3085)
- swp_3747 (hypothetical protein): 6 of 16 genomes (Shewmr4_1141, Shewmr7_1212, Shewana3_1142, Sbal_1230, Spea_1069, Shal_1117)
- SO3797 (probable collagenase (EC 3.4.24.3)): 6 of 16 genomes (Shewmr4_3138, Shewmr7_0828, Shewana3_0800, SO3797, Shew_0818, Shal_0816)
- SO0320 (conserved domain protein): 6 of 16 genomes (Shewmr4_3653, Shewmr7_0291, Shewana3_3865, Sputcn32_3675, Sama_3331, Sputw3181_3816)
- cobA (uroporphyrinogen-III methyltransferase (EC 2.1.1.107)): 6 of 16 genomes (Shewmr4_3073, Shewmr7_0899, Shewana3_0862, swp_4059, Sfri_3188, Spea_0662)
- SO1410 (conserved domain protein): 6 of 16 genomes (Shewmr4_0303, SO1410, Shew_0272, Spea_0321, Ssed_4188, Shal_3970)
- Sbal_2136 (putative OMR family iron-siderophore receptor precursor): 6 of 16 genomes (Shewmr4_0950, Shewmr7_0988, Shewana3_0952, Sputcn32_3863, Sbal_2136, Sputw3181_0090)
- SO0584 (methyl-accepting chemotaxis protein): 6 of 16 genomes (Shewmr4_0583, Shewmr7_3447, Shewana3_0582, Sputcn32_3294, Sbal_0543, Sputw3181_0647)
- Sbal_0179 (transcriptional regulator, LysR family): 6 of 16 genomes (Shewmr4_3766, Shewmr7_3839, Shewana3_3964, Sputcn32_0311, Sbal_0179, Sputw3181_3897)
- SO3699.1 (hypothetical protein): 6 of 16 genomes (Shewmr4_0857, Shewmr7_3165, Shewana3_3266, SO3699.1, Sputcn32_2996, Sputw3181_0951)
- SO3967 (Molybdenum-binding periplasmic protein): 6 of 16 genomes (Shewmr4_0667, Shewmr7_3355, Shewana3_0666, Sbal_3674, Sama_3095, Swoo_4247)
- SO1414 (flavocytochrome c flavin subunit): 6 of 16 genomes (Shewmr4_0299, SO1414, Shew_0276, Spea_0325, Ssed_4184, Shal_3966)
- SO1413 (flavocytochrome c heme subunit): 6 of 16 genomes (Shewmr4_0300, SO1413, Shew_0275, Spea_0324, Ssed_4185, Shal_3967)
- SO3811 (lipoprotein, putative): 6 of 16 genomes (Shewmr4_3152, Shewmr7_0815, Shewana3_0786, Sputcn32_0822, Sputw3181_3351, Ssed_3439)
- ppiA (peptidyl-prolyl cis-trans isomerase ppiA precursor (EC 5.2.1.8)): 6 of 16 genomes (Shewmr4_3153, Shewmr7_0814, Shewana3_0785, Sputcn32_0821, Sputw3181_3352, Ssed_3440)
- SO3813 (hypothetical protein): 6 of 16 genomes (Shewmr4_3154, Shewmr7_0813, Shewana3_0784, Sputcn32_0820, Sputw3181_3353, Ssed_3441)
- rpsT (SSU ribosomal protein S20p): 6 of 16 genomes (Shewmr4_2960, Shewmr7_3042, SO3537, Sputcn32_1056, Sbal_1051, Sputw3181_3109)
- nhaD (Na+/H+ antiporter NhaD type): 6 of 16 genomes (Shewmr4_0778, Shewmr7_3245, Shewana3_3348, SO0935, Shew_0699, Sama_2753)
- SO4154 (transcriptional regulator, LysR family): 6 of 16 genomes (Shewana3_3695, SO4154, swp_4588, Shew_0506, Swoo_0591, Ssed_4064)
- SO1419 (lipoprotein, putative): 6 of 16 genomes (SO1419, swp_2516, Shew_1972, Spea_2091, Ssed_2279, Shal_2064)
- SO1420 (outer membrane porin, putative): 6 of 16 genomes (SO1420, swp_2517, Shew_1973, Spea_2092, Ssed_2278, Shal_2065)
- fadD-2 (long-chain-fatty-acid--CoA ligase (EC 6.2.1.3)): 6 of 16 genomes (swp_3965, Sfri_3097, Sputcn32_0970, Sputw3181_3197, Swoo_3995, Ssed_3695)
- atoB (3-ketoacyl-CoA thiolase [isoleucine degradation] (EC 2.3.1.16)): 6 of 16 genomes (swp_3387, Shew_1667, Sama_1375, Spea_2783, Ssed_1473, Shal_2878)
- mmsA (methylmalonate-semialdehyde dehydrogenase (EC 1.2.1.27)): 6 of 16 genomes (swp_3386, Shew_1668, Sama_1376, Spea_2782, Ssed_1474, Shal_2877)
- SO1679 (branched-chain acyl-CoA dehydrogenase (EC 1.3.99.12)): 6 of 16 genomes (swp_3385, Shew_1669, Sama_1377, Spea_2781, Ssed_1475, Shal_2876)
- SO1680 (enoyl-CoA hydratase [valine degradation] (EC 4.2.1.17) / enoyl-CoA hydratase [isoleucine degradation] (EC 4.2.1.17)): 6 of 16 genomes (swp_3384, Shew_1670, Sama_1378, Spea_2780, Ssed_1476, Shal_2875)
- SO1681 (3-hydroxyisobutyryl-CoA hydrolase (EC 3.1.2.4)): 6 of 16 genomes (swp_3383, Shew_1671, Sama_1379, Spea_2779, Ssed_1477, Shal_2874)
- mmsB (3-hydroxyisobutyrate dehydrogenase (EC 1.1.1.31)): 6 of 16 genomes (swp_3382, Shew_1672, Sama_1380, Spea_2778, Ssed_1478, Shal_2873)
- fabG (3-hydroxyacyl-CoA dehydrogenase [isoleucine degradation] (EC 1.1.1.35)): 6 of 16 genomes (swp_3381, Shew_1673, Sama_1381, Spea_2777, Ssed_1479, Shal_2872)
- Sfri_0687 (L-serine dehydratase (EC 4.3.1.17)): 6 of 16 genomes (swp_4262, Sfri_0687, Shew_0740, Swoo_0864, Spea_0772, Shal_0824)
- prmA (ribosomal protein L11 methyltransferase (EC 2.1.1.-)): 6 of 16 genomes (swp_0427, Shew_0331, Swoo_0506, Spea_0391, Ssed_4117, Shal_3900)
- nifR3 (tRNA dihydrouridine synthase B (EC 1.-.-.-)): 6 of 16 genomes (swp_0426, Shew_0330, Swoo_0505, Spea_0390, Ssed_4118, Shal_3901)
- fis (DNA-binding protein Fis): 6 of 16 genomes (swp_0425, Shew_0329, Swoo_0504, Spea_0389, Ssed_4119, Shal_3902)
- Shew_1222 (hypothetical protein): 6 of 16 genomes (swp_1085, Shew_1222, Swoo_3332, Spea_3260, Ssed_1323, Shal_3336)
- SO1389 (ROK family protein, in a cluster with chitinase): 5 of 16 genomes (Shewmr4_2806, Shewmr7_2889, Shewana3_2985, SO1389, Sbal_3084)
- SO2797 (glutaredoxin): 5 of 16 genomes (Shewmr4_2417, Shewmr7_2487, Shewana3_2579, SO2797, Ssed_1830)
- Sputcn32_1245 (transcriptional regulator, MarR family): 5 of 16 genomes (Shewmr4_2761, Shewmr7_2839, Shewana3_2937, Sputcn32_1245, Sputw3181_2859)
- SO0319 (conserved domain protein): 5 of 16 genomes (Shewmr4_3654, Shewmr7_0290, Shewana3_3866, Sputcn32_3676, Sputw3181_3817)
- Sbal_4271 (membrane protein, HPP family): 5 of 16 genomes (Shewmr4_0081, Shewmr7_0079, Shewana3_0083, Sputcn32_0064, Sbal_4271)
- Sama_2599 (putative lipoprotein): 5 of 16 genomes (Shewmr4_1948, Shewmr7_2028, Sfri_3610, Shew_3086, Sama_2599)
- SO3412 (extracellular solute-binding proteins, family 3 protein): 5 of 16 genomes (Shewmr4_1142, Shewmr7_1213, Shewana3_1143, Sbal_1231, Sama_1070)
- SO3411 (tricorn protease homolog (EC 3.4.21.-)): 5 of 16 genomes (Shewmr4_1143, Shewmr7_1214, Shewana3_1144, Sbal_1232, Ssed_1339)
- SO4018 (hypothetical protein): 5 of 16 genomes (Shewana3_3585, SO4018, Sputcn32_3258, Sbal_3741, Sputw3181_0683)
- fixA (electron transfer flavoprotein, beta subunit FixA): 5 of 16 genomes (swp_4939, Shew_2677, Spea_4039, Ssed_3230, Shal_0219)
- fixB (electron transfer flavoprotein, alpha subunit FixB): 5 of 16 genomes (swp_4940, Shew_2678, Spea_4040, Ssed_3231, Shal_0218)
- fixC (probable electron transfer flavoprotein-quinone oxidoreductase FixC (EC 1.5.5.-)): 5 of 16 genomes (swp_4941, Shew_2679, Spea_4041, Ssed_3232, Shal_0217)
- fixX (ferredoxin-like protein FixX): 5 of 16 genomes (swp_4942, Shew_2680, Spea_4042, Ssed_3233, Shal_0216)
- Sbal_1323 (HTH-type transcriptional regulator BetI): 5 of 16 genomes (swp_3809, Sfri_1948, Spea_1009, Ssed_1121, Shal_1059)
- Sbal_1324 (betaine aldehyde dehydrogenase (EC 1.2.1.8)): 5 of 16 genomes (swp_3810, Sfri_1947, Spea_1008, Ssed_1120, Shal_1058)
- Sbal_1325 (choline dehydrogenase (EC 1.1.99.1)): 5 of 16 genomes (swp_3811, Sfri_1946, Spea_1007, Ssed_1119, Shal_1057)
- Sden_0716 (predicted choline transporter BetT-II): 5 of 16 genomes (swp_3813, Sfri_1945, Spea_1006, Ssed_1118, Shal_1056)
- Sbal_1327 (conserved hypothetical protein 2001): 5 of 16 genomes (swp_3814, Sfri_1944, Spea_1005, Ssed_1117, Shal_1055)
- swp_4930 (transcriptional regulator, LysR family): 5 of 16 genomes (swp_4930, Sfri_2509, Spea_4030, Ssed_3221, Shal_0228)
- etfB (electron transfer flavoprotein, beta subunit): 5 of 16 genomes (swp_3472, Sden_2539, Sfri_2748, Swoo_3236, Spea_2855)
- etfA (electron transfer flavoprotein, alpha subunit): 5 of 16 genomes (swp_3471, Sden_2538, Sfri_2747, Swoo_3235, Spea_2854)
- SO1603 (putative transcriptional regulator, inferred for PFA pathway): 5 of 16 genomes (swp_3549, Swoo_1424, Spea_2906, Ssed_3201, Shal_3007)
- SO1602 (omega-3 polyunsaturated fatty acid synthase subunit, PfaA): 5 of 16 genomes (swp_3550, Swoo_1423, Spea_2907, Ssed_3202, Shal_3008)
- Sputcn32_1325 (omega-3 polyunsaturated fatty acid synthase PfaB): 5 of 16 genomes (swp_3551, Swoo_1422, Spea_2908, Ssed_3203, Shal_3009)
- SO1599 (omega-3 polyunsaturated fatty acid synthase subunit, PfaC): 5 of 16 genomes (swp_3553, Swoo_1421, Spea_2909, Ssed_3204, Shal_3010)
- SO0075 (long-chain-fatty-acid--CoA ligase (EC 6.2.1.3)): 5 of 16 genomes (Sfri_3973, Shew_3776, Swoo_4860, Spea_4186, Shal_0063)
- SO2871 (arsenate reductase (EC 1.20.4.1)): 5 of 16 genomes (Shew_1840, Swoo_2168, Spea_1970, Ssed_2438, Shal_2329)
- SO2872 (hypothetical protein): 5 of 16 genomes (Shew_1839, Swoo_2167, Spea_1969, Ssed_2439, Shal_2330)
- SO3914 (ferrichrome-iron receptor): 4 of 16 genomes (Shewmr4_3245, Shewmr7_0697, Shewana3_0716, SO3914)
- piuC (iron-uptake factor PiuC): 4 of 16 genomes (Shewmr4_3244, Shewmr7_0698, Shewana3_0717, SO3913)
- SO1278 (methyl-accepting chemotaxis protein): 4 of 16 genomes (Shewmr4_2909, Shewmr7_2991, Shewana3_3088, SO1278)
- SO1689 (lead, cadmium, zinc and mercury transporting ATPase (EC 3.6.3.3) (EC 3.6.3.5); copper-translocating P-type ATPase (EC 3.6.3.4)): 4 of 16 genomes (Shewmr4_2587, Shewmr7_2654, Shewana3_2761, SO1689)
- Sputcn32_3857 (hypothetical protein): 4 of 16 genomes (Shewmr4_3822, Shewmr7_3913, Shewana3_4030, Sfri_0225)
- Sputcn32_3858 (cytochrome O ubiquinol oxidase subunit II (EC 1.10.3.-)): 4 of 16 genomes (Shewmr4_3823, Shewmr7_3914, Shewana3_4031, Sfri_0224)
- Sputcn32_3859 (cytochrome O ubiquinol oxidase subunit I (EC 1.10.3.-)): 4 of 16 genomes (Shewmr4_3824, Shewmr7_3915, Shewana3_4032, Sfri_0223)
- Sputcn32_3860 (cytochrome O ubiquinol oxidase subunit III (EC 1.10.3.-)): 4 of 16 genomes (Shewmr4_3825, Shewmr7_3916, Shewana3_4033, Sfri_0222)
- Sputcn32_3861 (cytochrome O ubiquinol oxidase subunit IV (EC 1.10.3.-)): 4 of 16 genomes (Shewmr4_3826, Shewmr7_3917, Shewana3_4034, Sfri_0221)
- Sputcn32_3862 (heme O synthase, protoheme IX farnesyltransferase (EC 2.5.1.-) COX10-CtaB): 4 of 16 genomes (Shewmr4_3827, Shewmr7_3918, Shewana3_4035, Sfri_0220)
- SO4003 (response regulator): 4 of 16 genomes (Shewmr4_0481, Shewmr7_3549, Shewana3_0479, SO4003)
- SO0318 (hypothetical protein): 4 of 16 genomes (Shewmr7_0289, Sputcn32_3677, Sama_3332, Sputw3181_3818)
- SO4019 (DNA helicase): 4 of 16 genomes (SO4019, Sputcn32_3259, Sbal_3742, Sputw3181_0682)
- fadE (acyl-CoA dehydrogenase, short-chain specific (EC 1.3.99.2)): 4 of 16 genomes (swp_3422, Shew_3003, Spea_1234, Shal_1266)
- SO1482 (tonB-dependent receptor, putative): 4 of 16 genomes (swp_3568, Sfri_2440, Spea_2930, Shal_3021)
- SO0296 (integral membrane domain protein): 4 of 16 genomes (swp_2077, Sfri_0385, Spea_0248, Shal_4072)
- Sama_2899 (transcriptional regulator, LysR family): 4 of 16 genomes (swp_4120, Shew_3153, Sama_2899, Ssed_3566)
- Sama_3134 (membrane protein): 4 of 16 genomes (swp_0564, Shew_0455, Spea_3708, Shal_3793)
- marR (transcriptional regulator, MarR family): 4 of 16 genomes (swp_3815, Sfri_1943, Spea_1004, Shal_1054)
- map (methionine aminopeptidase (EC 3.4.11.18)): 4 of 16 genomes (swp_3524, Spea_2886, Ssed_3162, Shal_2982)
- swp_4302 (hypothetical protein): 4 of 16 genomes (swp_4302, Swoo_2973, Spea_2293, Shal_2000)
- shew_3181 (twin-arginine translocation pathway signal precursor): 4 of 16 genomes (Sfri_3694, Sputcn32_3387, Shew_3181, Sputw3181_0556)
- shew_3182 (tetraheme cytochrome c): 4 of 16 genomes (Sfri_3693, Sputcn32_3388, Shew_3182, Sputw3181_0555)
- rarD (RarD protein): 4 of 16 genomes (Swoo_4258, Spea_1861, Ssed_0706, Shal_2568)
- Spea_3921 (hypothetical protein): 4 of 16 genomes (Swoo_3910, Spea_3921, Ssed_0288, Shal_0348)
- Shewana3_0095 (hypothetical protein): 3 of 16 genomes (Shewmr4_0094, Shewmr7_0089, Shewana3_0095)
- Shewana3_2910 (putative membrane protein): 3 of 16 genomes (Shewmr4_2741, Shewmr7_2819, Shewana3_2910)
- Shewana3_3924 (methyl-accepting chemotaxis protein): 3 of 16 genomes (Shewmr4_3728, Shewmr7_3799, Shewana3_3924)
- Sputcn32_2347 (methyl-accepting chemotaxis sensory transducer): 3 of 16 genomes (Shewana3_2521, Sputcn32_2347, Sputw3181_1661)
- chaA (calcium/proton antiporter): 3 of 16 genomes (Shewana3_3290, SO1001, Sbal_3384)
- pilZ (type IV pilus assembly PilZ): 3 of 16 genomes (swp_4772, Spea_3949, Shal_0318)
- modE (molybdate-binding domain of ModE): 3 of 16 genomes (swp_0644, Spea_3636, Shal_3720)
- SO4240 (tetratricopeptide domain protein precursor): 3 of 16 genomes (Sputcn32_0470, Sbal_0385, Sputw3181_0373)
- Sbal_3098 (83 kDa decaheme outer membrane cytochrome c): 3 of 16 genomes (Sputcn32_1187, Sbal_3098, Sputw3181_2977)
- Sputcn32_1188 (iron-sulfur cluster-binding protein): 3 of 16 genomes (Sputcn32_1188, Sputw3181_2976, Shal_0693)
- Sputcn32_1189 (hypothetical protein): 3 of 16 genomes (Sputcn32_1189, Sputw3181_2975, Shal_0692)
- Spea_3717 (hypothetical protein): 3 of 16 genomes (Sama_3143, Spea_3717, Shal_3802)
- omp_Zn (zinc-regulated TonB-dependent outer membrane receptor): 3 of 16 genomes (Sama_3142, Spea_3716, Shal_3801)
- znuA (zinc ABC transporter, periplasmic-binding protein ZnuA): 3 of 16 genomes (Sama_3141, Spea_3715, Shal_3800)
- znuB (zinc ABC transporter, inner membrane permease protein ZnuB): 3 of 16 genomes (Sama_3140, Spea_3714, Shal_3799)
- scrA (aminotransferase class V): 3 of 16 genomes (Swoo_4279, Spea_3648, Shal_3735)
- Swoo_4104 (choline-glycine betaine transporter): 3 of 16 genomes (Swoo_4104, Spea_4071, Shal_0189)
- Spea_3654 (histidinol-phosphate aminotransferase (EC 2.6.1.9)): 3 of 16 genomes (Swoo_4751, Spea_3654, Shal_3744)
- Shewmr4_2871 (hypothetical protein): 2 of 16 genomes (Shewmr4_2871, Shewmr7_2953)
- SO0737 (outer membrane receptor proteins, mostly Fe transport): 2 of 16 genomes (Sputcn32_0692, Sputw3181_3478)
- SO1597 (enoyl-[acyl-carrier-protein] reductase [FMN] (EC 1.3.1.9), inferred for PFA pathway): 2 of 16 genomes (Spea_2910, Ssed_3205)
- Shewmr4_2117 (transposase): 1 of 16 genomes (Shewmr7_0933)
- SO4570 (conserved domain protein): 1 of 16 genomes (SO4570)
- SO4567 (transcriptional regulator, AsnC family): 1 of 16 genomes (swp_4791)
- SO0934 (Putative salt-induced outer membrane protein): 1 of 16 genomes (Sama_2754)
- Sden_0341 (hypothetical protein): 1 of 16 genomes (Shal_0443)

Biological process: Carbon catabolism
Effector: Cyclic 3',5'-AMP
Regulator family: CRP
